Txndc9 (MGI:MGI:2138153)
Organism: Mus musculus
Type: Gene Ontology causal activity model

Other statements:
- Txndc9 (located in centrosome) [direct assay: PMID 15009089]
- Txndc9 (located in cytoplasm) [direct assay: PMID 15009089]
- Txndc9 (located in midbody) [direct assay: PMID 15009089]
- Txndc9 (located in nucleus) [direct assay: PMID 15009089]